Ortholog: puromycin biosynthesis protein Pur7
KEGG ortholog K12629
Symbol: pur7
EC: 3.-.-.-

[Reactions catalysed]
* 3'-Keto-3'-deoxy-ATP <=> 3'-Keto-3'-deoxy-AMP + Diphosphate (R05669)

[Pathways]
* Biosynthesis of various antibiotics (map00998)
* Metabolic pathways (map01100)
* Biosynthesis of secondary metabolites (map01110)

[Modules]
* Puromycin biosynthesis, ATP => puromycin (M00889)

[References]
* Tercero JA et al. The biosynthetic pathway of the aminonucleoside antibiotic puromycin, as deduced from the molecular analysis of the pur cluster of Streptomyces alboniger. J Biol Chem 271:1579-90 (1996) PMID:8576156
